# Bromhexine (INN)
KEGG drug D07542
Also called: Fluibron (TN)

## Properties
Formula: C14H20Br2N2
Exact mass: 373.9993
Mol weight: 376.13

## Efficacy
Expectorant, Mucolytic

## Classification
Anatomical Therapeutic Chemical (ATC) classification > R RESPIRATORY SYSTEM > R05 COUGH AND COLD PREPARATIONS > R05C EXPECTORANTS, EXCL. COMBINATIONS WITH COUGH SUPPRESSANTS > R05CB Mucolytics > R05CB02 Bromhexine
Risk category of Japanese OTC drugs > Second-class OTC drugs > Inorganic and organic chemicals > Bromhexine

## Comment
Bromhexine derivative
ATC code: R05CB02
Chemical structure group: DG01070
Product (DG01070): D01778<JP>

## Cross-references
CAS: 3572-43-8
PubChem: 51091864
LigandBox: D07542
NIKKAJI: J8.165E
